MNXR174550: Mg2+-ATPase

Reaction: 1-hexadecanoyl-2-(9Z,12Z,15Z-octadecatrienoyl)-sn-glycero-3-phosphocholine [side 1] + H(+) [side 2] + ADP [side 2] + phosphate [side 2] = 1-hexadecanoyl-2-(9Z,12Z,15Z-octadecatrienoyl)-sn-glycero-3-phosphocholine [side 2] + ATP [side 2] + H2O [side 2]
Mass and charge balanced. Transport between compartments.
Compounds:
- 1-hexadecanoyl-2-(9Z,12Z,15Z-octadecatrienoyl)-sn-glycero-3-phosphocholine (MNXM13870; chebi:84789), C42H78NO8P, charge 0, SMILES CC/C=C\C/C=C\C/C=C\CCCCCCCC(=O)O[C@H](COC(=O)CCCCCCCCCCCCCCC)COP(=O)([O-])OCC[N+](C)(C)C
- H(+) (MNXM1; mnx:PROTON), H, charge 1, SMILES [H+]
- ADP (MNXM40333; chebi:456216), C10H12N5O10P2, charge -3, SMILES NC1=NC=NC2=C1N=CN2[C@@H]1O[C@H](COP(=O)([O-])OP(=O)([O-])[O-])[C@@H](O)[C@H]1O
- phosphate (MNXM9; chebi:43474), HO4P, charge -2, SMILES [H]OP(=O)([O-])[O-]
- ATP (MNXM3; chebi:30616), C10H12N5O13P3, charge -4, SMILES NC1=NC=NC2=C1N=CN2[C@@H]1O[C@H](COP(=O)([O-])OP(=O)([O-])OP(=O)([O-])[O-])[C@@H](O)[C@H]1O
- H2O (WATER; mnx:WATER), H2O, charge 0, SMILES [H]O[H]
EC numbers: 3.6.3.1 (Transferred entry: 7.6.2.1)

The same reaction in each source database:
- ModelSEED rxn18223 (Mg2+-ATPase; 3.6.3.1-RXN.ce.metaexp.CPD-8159_CPD-8159; ATP phosphohydrolase (phospholipid-flipping); aminophospholipid-transporting ATPase; flippase; phospholipid-translocating ATPase): H2O [inside] + ATP [inside] + 1-16:0-2-18:3-phosphatidylcholine [inside] = ADP [inside] + Phosphate [inside] + H+ [inside] + 1-16:0-2-18:3-phosphatidylcholine [outside]
